Oxidative phosphorylation in Debaryomyces hansenii (strain ATCC 36239 / CBS 767 / BCRC 21394 / JCM 1990 / NBRC 0083 / IGC 2968) (Yeast) (Torulaspora hansenii)

Class: Energy metabolism

Member: Cytochrome c oxidase subunit 1, gene COX1, UniProt A9RAH5, EC 7.1.1.9
  4 Fe(II)-[cytochrome c] + O2 + 8 H(+)(in) => 4 Fe(III)-[cytochrome c] + 2 H2O + 4 H(+)(out) [RHEA:11436]
  Cofactors: heme, Cu cation
  Location: Mitochondrion inner membrane; Multi-pass membrane protein
  Function: Component of the cytochrome c oxidase, the last enzyme in the mitochondrial electron transport chain which drives oxidative phosphorylation. The respiratory chain contains 3 multisubunit complexes succinate dehydrogenase (complex II, CII), ubiquinol-cytochrome c oxidoreductase (cytochrome b-c1 complex, complex III, CIII) and cytochrome c oxidase (complex IV, CIV), that cooperate to transfer electrons derived from NADH and succinate to molecular oxygen, creating an electrochemical gradient over the inner membrane that drives transmembrane transport and the ATP synthase. Cytochrome c oxidase is the component of the respiratory chain that catalyzes the reduction of oxygen to water. Electrons originating from reduced cytochrome c in the intermembrane space (IMS) are transferred via the dinuclear copper A center (CU(A)) of subunit 2 and heme A of subunit 1 to the active site in subunit 1, a binuclear center (BNC) formed by heme A3 and copper B (CU(B)). The BNC reduces molecular oxygen to 2 water molecules using 4 electrons from cytochrome c in the IMS and 4 protons from the mitochondrial matrix.
  Evidence for the pathway: by similarity
Member: Cytochrome c oxidase subunit 9, mitochondrial, gene COX9 (DEHA2E10626g), UniProt Q6BPV1
  Location: Mitochondrion inner membrane; Single-pass membrane protein
  Function: Component of the cytochrome c oxidase, the last enzyme in the mitochondrial electron transport chain which drives oxidative phosphorylation. The respiratory chain contains 3 multisubunit complexes succinate dehydrogenase (complex II, CII), ubiquinol-cytochrome c oxidoreductase (cytochrome b-c1 complex, complex III, CIII) and cytochrome c oxidase (complex IV, CIV), that cooperate to transfer electrons derived from NADH and succinate to molecular oxygen, creating an electrochemical gradient over the inner membrane that drives transmembrane transport and the ATP synthase. Cytochrome c oxidase is the component of the respiratory chain that catalyzes the reduction of oxygen to water. Electrons originating from reduced cytochrome c in the intermembrane space (IMS) are transferred via the dinuclear copper A center (CU(A)) of subunit 2 and heme A of subunit 1 to the active site in subunit 1, a binuclear center (BNC) formed by heme A3 and copper B (CU(B)). The BNC reduces molecular oxygen to 2 water molecules using 4 electrons from cytochrome c in the IMS and 4 protons from the mitochondrial matrix.
  Evidence for the pathway: by similarity
